Reaction: 1-14:0-2-lysophosphatidylcholine + (4Z,7Z,10Z,13Z,16Z,19Z)-docosahexaenoyl-CoA = Phosphatidylcholine(14:0/22:6(4Z,7Z,10Z,13Z,16Z,19Z)) + CoA
Not balanced or not checked.
Compounds:
- 1-14:0-2-lysophosphatidylcholine (MNXM1091648; biggM:1agpc140)
- (4Z,7Z,10Z,13Z,16Z,19Z)-docosahexaenoyl-CoA (MNXM1104405; chebi:74298), C43H62N7O17P3S, charge -4, SMILES CC/C=C\C/C=C\C/C=C\C/C=C\C/C=C\C/C=C\CCC(=O)SCCNC(=O)CCNC(=O)[C@H](O)C(C)(C)COP(=O)([O-])OP(=O)([O-])OC[C@H]1O[C@@H](N2C=NC3=C2N=CN=C3N)[C@H](O)[C@@H]1OP(=O)([O-])[O-]
- Phosphatidylcholine(14:0/22:6(4Z,7Z,10Z,13Z,16Z,19Z)) (MNXM1093716; biggM:pc140226n3)
- CoA (MNXM727276; chebi:57287), C21H32N7O16P3S, charge -4, SMILES CC(C)(COP(=O)([O-])OP(=O)([O-])OC[C@H]1O[C@@H](N2C=NC3=C2N=CN=C3N)[C@H](O)[C@@H]1OP(=O)([O-])[O-])[C@@H](O)C(=O)NCCC(=O)NCCS

The same reaction in each source database:
- BiGG: Coenzyme A + Phosphatidylcholine(14:0/22:6(4Z,7Z,10Z,13Z,16Z,19Z)) = Cervonyl coenzyme A + 1-14:0-2-lysophosphatidylcholine

Names: 2-lysophosphatidylcholine O-acyl transferase (14:0/22:6(4Z,7Z,10Z,13Z,16Z,19Z))

Source identifiers: BiGG LPCAT_MYRS_DHA_sn2_c
MetaNetX MNXR159288
